Abasic sugar-phosphate removal via the single-nucleotide replacement pathway

Organism: Homo sapiens
Source: Reactome R-HSA-73930; GO: base-excision repair (GO:0006284)

Part of: Resolution of AP sites via the single-nucleotide replacement pathway

Abasic sugar phosphate removal via the single nucleotide replacement pathway requires displacement of DNA glycosylase by APEX1, APEX1-mediated endonucleolytic cleavage at the 5' side of the base free deoxyribose residue, recruitment of POLB to the AP site and excision of the abasic sugar phosphate (5'dRP) residue at the strand break (Lindahl and Wood, 1999).
References, PMID: 10583946

Steps in order:

Step 1. Recruitment of POLB to the AP site
APEX1 (APE1) bound to the apurinic/apyrimidinic site (AP site) in the DNA recruits DNA polymerase beta (POLB) into a ternary complex (Bennett et al. 1997).
Inputs: POLB + APEX1:SSB(AP->5'-dRP)-dsDNA
Outputs: POLB:APEX1:SSB(AP->5'-dRP)-dsDNA
Compartment: nucleoplasm
Where:
  APEX1:SSB(AP->5'-dRP)-dsDNA = complex of APEX1, SSB(AP->5'-dRP)-dsDNA
  POLB:APEX1:SSB(AP->5'-dRP)-dsDNA = complex of POLB, APEX1:SSB(AP->5'-dRP)-dsDNA
References, PMID: 9207062
Follows, from another pathway: APEX1 mediates endonucleolytic cleavage at the 5' side of the AP site (in Resolution of Abasic Sites (AP sites))
Next: step 2

Step 2. Excision of the abasic sugar phosphate (5'dRP) residue at the single strand break
After incision of the DNA strand 5' to the apurinic/apyrimidinic (AP) site by APEX1 (APE1), POLB (DNA polymerase beta) excises the 5'-terminal abasic deoxyribose phosphate (5'-dRP), thus removing the AP site (Bennet et al. 1997).
Inputs: POLB:APEX1:SSB(AP->5'-dRP)-dsDNA
Outputs: APEX1 + POLB:SSB-gap-dsDNA + SUGP
Compartment: nucleoplasm
Catalyst: POLB:APEX1:SSB(AP->5'-dRP)-dsDNA, DNA-(apurinic or apyrimidinic site) endonuclease activity (active unit: POLB) (EC 4.2.99.18)
Where:
  POLB:SSB-gap-dsDNA = complex of SSB-gap-dsDNA, POLB
  SUGP = phospho sugar
References, PMID: 9207062
Leads on, in another pathway, to: Recruitment of LIG3:XRCC1 complex to the site of repair by POLB (in Resolution of AP sites via the single-nucleotide replacement pathway)

Members (2): APEX1, POLB